Reaction class: C1b-C1c:*-C1a:C1b+C5a-C1b+C5a
KEGG reaction class RC02735 (atom-type changes at the reaction centre, the different atoms and the matched atoms)

Substrate-product pairs
- 5-Guanidino-2-oxopentanoate / (3R)-5-Guanidino-3-methyl-2-oxopentanoate

Reactions
- S-Adenosyl-L-methionine + 5-Guanidino-2-oxopentanoate <=> S-Adenosyl-L-homocysteine + (3R)-5-Guanidino-3-methyl-2-oxopentanoate (R09939)
